Left side:
- (5Z,8Z,11Z,14Z)-eicosatetraenoate [arachidonate]: CHEBI:32395; formula C20H31O2, charge -1; SMILES CCCCC/C=C\C/C=C\C/C=C\C/C=C\CCCC(=O)[O-]
- O2 [dioxygen]: CHEBI:15379; formula O2, charge 0; SMILES O=O
Right side:
- 11-hydroperoxy-(5Z,8Z,12E,14Z)-eicosatetraenoate [11-HPETE(1−)]: CHEBI:146291; formula C20H31O4, charge -1; SMILES CCCCC/C=C\C=C\C(C/C=C\C/C=C\CCCC(=O)[O-])OO
Reaction SMILES (left to right): CCCCC/C=C\C/C=C\C/C=C\C/C=C\CCCC(=O)[O-].O=O>>CCCCC/C=C\C=C\C(C/C=C\C/C=C\CCCC(=O)[O-])OO
Status: approved, chemically balanced.

Enzymes curated in Swiss-Prot (1 proteins, 1 organisms):
- Mus musculus (Mouse): Alox8, Polyunsaturated fatty acid lipoxygenase ALOX8 (O35936; physiological direction left-to-right; experimental; PMID:27435673)

Literature: PMID:27435673

These participants make up RHEA:63308: (5Z,8Z,11Z,14Z)-eicosatetraenoate + O2 = 11-hydroperoxy-(5Z,8Z,12E,14Z)-eicosatetraenoate
General form of 1 reaction(s):
- (5Z,8Z,11Z,14Z)-eicosatetraenoate + O2 = 11R-hydroperoxy-(5Z,8Z,12E,14Z)-eicosatetraenoate (RHEA:42280)
